MNXR133520: pyruvate kinase

Reaction: (Z)-3-Fluoro-phosphoenolpyruvate (MNXM162880) + ADP (MNXM40333) = 3-fluoropyruvic acid (MNXM36454) + ATP (MNXM3)
Not balanced or not checked.
EC numbers: 2.7.1.40 (pyruvate kinase)

The same reaction in each source database:
- SABIO-RK 7850: ADP + (Z)-3-Fluoro-phosphoenolpyruvate = ATP + 3-Fluoropyruvate
